Pathway figure: p38 MAPK signaling in osteoblasts
Paper: Focus on the p38 MAPK signaling pathway in bone development and maintenance. Cyril Thouverey, et al. Bonekey Rep. 2015;4:711. PMC4461888, F2
Candidate Homo sapiens genes, from OCR of the figure and alias matching: PTH, FGD1, CDC42, DLX5, RUNX2

Caption: p38 MAPK signaling in osteoblasts. p38α regulates osteoblast differentiation and functions during bone development and adult bone homeostasis, whereas p38β regulates late osteoblast differentiation during bone development. TGF-β and BMP activate p38 signaling through TAK1-MKK3/6. PTH and WNT proteins activate p38 signaling through unknown mechanisms. MLK3 acting downstream of FGD1/CDC42 activates p38 signaling, but signals activating FGD1/CDC42 are currently unknown. MKK6 can activate both p38α and p38β, whereas MKK3 can activate only p38α. p38α positively regulates the transcriptional activity of DLX5, RUNX2 and OSX. Transcription factors regulated by p38β remain to be identified.
